PBRM1
Type: protein
Organism: Homo sapiens
Identifier: Q86U86
Protein name: Protein polybromo-1

Targets:
1. PBRM1 is a component of SWI/SNF ACTL6B varian (complex). PMID 30397315
2. PBRM1 increases the expression of CDKN1A by transcriptional regulation (indirect). PMID 18339845
3. PBRM1 increases the expression of CRABP2 by transcriptional regulation (indirect). PMID 15601824
4. PBRM1 increases the expression of RARB by transcriptional regulation (indirect). PMID 15601824
5. PBRM1 increases the expression of S100A13 by transcriptional regulation (indirect). PMID 15601824